RGMB: pathway-derived functional interactions
Reactome functional interaction network. Organism: Homo sapiens.

- RGMB acts on [activation] SMAD5, SMAD9, TAB1, TAB2.
- RGMB acts on and is inhibited (-) by [activation, inhibition] MAP3K7, SMAD6.
- RGMB is acted on by [expression control] CTCF.
- RGMB is functionally linked, without direction, to [same complex, shared input] BMP2, BMP4, BMPR1A, BMPR1B, BMPR2, FST, NEO1, PPP1CA, PPP1R15A, SMAD7, SMURF1, XIAP, ZFYVE16.
- RGMB is functionally linked, without direction, to [shared input] AHSG, BAMBI, CER1, CHRD, CHRDL1, GREM1, NOG, SMAD1, SOSTDC1.